MNXR185647: threonine--tRNA ligase

Reaction: diphosphate + AMP = L-threonine + ATP + a tRNAThr
Not balanced or not checked.
Compounds:
- diphosphate (MNXM11; chebi:33019), HO7P2, charge -3, SMILES [H]OP(=O)([O-])OP(=O)([O-])[O-]
- AMP (MNXM728294; chebi:456215), C10H12N5O7P, charge -2, SMILES NC1=NC=NC2=C1N=CN2[C@@H]1O[C@H](COP(=O)([O-])[O-])[C@@H](O)[C@H]1O
- L-threonine (MNXM142; chebi:57926), C4H9NO3, charge 0, SMILES C[C@@H](O)[C@H]([NH3+])C(=O)[O-]
- ATP (MNXM3; chebi:30616), C10H12N5O13P3, charge -4, SMILES NC1=NC=NC2=C1N=CN2[C@@H]1O[C@H](COP(=O)([O-])OP(=O)([O-])OP(=O)([O-])[O-])[C@@H](O)[C@H]1O
- a tRNAThr (MNXM90883; metacycM:THR-tRNAs), C28H34N11O21P3*, charge -3, SMILES [*]OP(=O)([O-])OC[C@H]1O[C@@H](N2C=CC(N)=NC2=O)[C@H](O)[C@@H]1OP(=O)([O-])OC[C@H]1O[C@@H](N2C=CC(N)=NC2=O)[C@H](O)[C@@H]1OP(=O)([O-])OC[C@H]1O[C@@H](N2C=NC3=C(N)N=CN=C32)[C@H](O)[C@@H]1O
EC numbers: 6.1.1.3 (threonine--tRNA ligase)

The same reaction in each source database:
- ModelSEED rxn44292: ATP + L-Threonine + THR-tRNAs = PPi + AMP
